MNXR186570: reaction in the MetaNetX namespace

Reaction: a proteinogenic amino acid + Peptides-holder = Aminopeptidase-Substrates + H2O
Not balanced or not checked.

The same reaction in each source database:
- ModelSEED rxn45900: H2O + Aminopeptidase-Substrates = H+ + Amino-Acids-20 + Peptides-holder
